Methanol
Homo sapiens, Comparative Toxicogenomics Database, MeSH D000432

Methanol results in increased expression of mRNA:
- HOXB7, HOXB9, NEUROG2 (PMID 31711903)

Methanol results in decreased activity of protein:
- ACHE (PMID 16129618)
- L1CAM (PMID 29109170)

Methanol results in increased expression of protein:
- CSF2 (PMID 11306435)
- ESR1 (PMID 15659783)

Interactions in context:
- ADH1A protein results in increased oxidation of Methanol (PMID 21167143)
- ADH1B protein results in increased oxidation of Methanol (PMID 21167143)
- ADH1C protein results in increased oxidation of Methanol (PMID 21167143)
- Methanol results in increased expression of and results in increased secretion of IFNG protein (PMID 20616203)
- [Methanol co-treated with IL1B protein] results in increased expression of PTGS2 mRNA (PMID 15225597)
- Methanol results in increased expression of and results in increased secretion of IL2 protein (PMID 20616203)
- L1CAM protein modified form results in increased susceptibility to Methanol (PMID 29109170)
- Methanol affects the localization of and results in increased activity of NFATC2 protein (PMID 20616203)
- Methanol inhibits the reaction [SULT1A1 protein results in increased sulfation of 1-hydroxypyrene] (PMID 14570759)
- Methanol inhibits the reaction [SULT1A1 protein results in increased sulfation of 4-nitrophenol] (PMID 14570759)
- Methanol results in increased expression of and results in increased secretion of TNF protein (PMID 20616203)

Effects on cell and tissue processes:
- Methanol results in increased negative regulation of cell-cell adhesion, in Fibroblasts, Cell Line (PMID 29109170)
- Methanol results in increased positive regulation of cell death, in Neural Stem Cells, Cell Line, Tumor (PMID 26552463)
- Methanol results in decreased positive regulation of natural killer cell mediated cytotoxicity, in Killer Cells, Natural, Cells, Cultured (PMID 6694728)
